MNXR161644: Phospholipid: diacylglycerol acyltransferase (14:0/20:5(5Z,8Z,11Z,14Z,17Z)/18:3(6Z,9Z,12Z))

Reaction: 1,2-Diacyl-sn-glycerol(14:0/20:5(5Z,8Z,11Z,14Z,17Z)) (MNXM1091508) + Phosphatidylcholine(14:0/18:3(6Z,9Z,12Z)) (MNXM1093709) = 1-14:0-2-lysophosphatidylcholine (MNXM1091648) + Triacylglycerol (14:0/20:5(5Z,8Z,11Z,14Z,17Z)/18:3(6Z,9Z,12Z)) (MNXM1094167)
Not balanced or not checked.

The same reaction in each source database:
- BiGG PLDAGAT_MYRS_EPA_GLNA_PC_1_c (Phospholipid: diacylglycerol acyltransferase (14:0/20:5(5Z,8Z,11Z,14Z,17Z)/18:3(6Z,9Z,12Z))): 1-14:0-2-lysophosphatidylcholine + Triacylglycerol (14:0/20:5(5Z,8Z,11Z,14Z,17Z)/18:3(6Z,9Z,12Z)) = 1,2-Diacyl-sn-glycerol(14:0/20:5(5Z,8Z,11Z,14Z,17Z)) + Phosphatidylcholine(14:0/18:3(6Z,9Z,12Z))
